Carbamazepine
Xenopus laevis, Comparative Toxicogenomics Database, MeSH D002220

Carbamazepine results in increased activity of protein:
- THRB (PMID 28728110)
